Ligand: d(CH2)5[D-Ile2,Ile4,Ala-NH29]AVP
Type: peptide

Targets:
V1A receptor [AVPR1A] (antagonist; pKi 7.5; human; PMID 9322919)
V1B receptor [AVPR1B] (antagonist; pKi 6.2; human; PMID 9322919)
V2 receptor [AVPR2] (antagonist; pKi 7.1-7.7; human; PMID 9322919, 11012895)